MNXR111686: reaction in the MetaNetX namespace

Reaction: phosphatidylethanolamine (MNXM115) + G00149 (MNXM7903) = G13044 (MNXM13348) + 1,2-Diacyl-sn-glycerol (MNXM738570)
Not balanced or not checked.
Compounds:
- phosphatidylethanolamine (MNXM115; chebi:16038), C7H12NO8P*2, charge 0, SMILES [*]C(=O)OCC(COP(=O)(O)OCCN)OC([*])=O
- G00149 (MNXM7903; keggG:G00149)
- G13044 (MNXM13348; keggG:G13044)
- 1,2-Diacyl-sn-glycerol (MNXM738570; keggC:C00641), C5H6O5*2, charge 0, SMILES [*]C(=O)OCC(CO)OC([*])=O

The same reaction in each source database:
- KEGG R08107: Phosphatidylethanolamine + G00149 <=> 1,2-Diacyl-sn-glycerol + G13044
